RcdA regulon
Escherichia coli K-12 MG1655, RegulonDB 14.5

RcdA, also known as YbjK, belongs to the TetR family and is involved in the regulation of a number of stress response genes, biofilm formation, and transcription regulator genes. Genomic SELEX analysis showed that RcdA can bind to the upstream regions of 27 genes. Among these predicted targets of RcdA, six genes correspond to transcription regulators (AppY, CsgD, FimB, RcdA, Sxy, and YcgF). This indicates that a large number of genes must be regulated indirectly by these regulators. Another group of target genes includes membrane-associated stress response proteins (CsgB, NanC, OmpA, PgaA, YbjJ, YehA, and YoeA) and stress response cytoplasmic proteins (Asr and YdeI), among others RcdA exhibits strong cooperative DNA binding and produces aggregates of RcdA-DNA complexes. In a specific way and with high binding affinity, this regulator recognizes and binds to sites that have closely related sequences. Furthermore, a consensus sequence has been proposed for RcdA sites. This consensus sequence shows a core binding site of 9 bp, TTGTgtACA, with inverted repeat symmetry. According to the analysis performed by the curator, the consensus sequence has a length of 10 bp (TTGTgtACAa). The X-ray structure of RcdA was determined at 2.55 A resolution. Atomic force microscopic observations of several aggregates of RcdA-DNA-forming filaments showed that the T46 residue of RcdA is apparently involved in this oligomerization mode. The R32 residue of RcdA plays an important role in the recognition of and binding to DNA.

Encoded by: rcdA
Also called: YbjK
Active forms: RcdA
Inactive forms: RcdA-tris, RcdA-trimethylamine N-oxide
Effectors that inactivate it: tris, trimethylamine N-oxide
Regulator type: transcription factor
Targets: 14 genes (10 activated, 4 repressed, 0 both)
Site symmetry: inverted-repeat
Sequences: binding site in capitals, flanks in lower case

Regulated transcription units and genes:
- ybjK: rcdA, RcdA
    activator, site ttgtgtacatTTGTACACAAttgcagagag at -25.5 from the first gene; confirmed evidence (a person inferred or reviewed a computer inference of sequence function based on similarity to a consensus sequence.; binding of purified proteins; gene expression analysis; high-throughput dna affinity purification (dap) sequencing; high-throughput genomic selex-chip evidence). PMID 23233451, 34824476, 30225374
    activator, site attagcaaggTTGTGTACATttgtacacaa at -35.5 from the first gene; confirmed evidence (a person inferred or reviewed a computer inference of sequence function based on similarity to a consensus sequence.; binding of purified proteins; gene expression analysis; high-throughput dna affinity purification (dap) sequencing; high-throughput genomic selex-chip evidence). PMID 23233451, 34824476, 30225374
- ybjJI: ybjJ, inner membrane protein YbjJ; ybjI, 5-amino-6-(5-phospho-D-ribitylamino)uracil phosphatase
    repressor, site ctctctgcaaTTGTGTACAAatgtacacaa at -58.5 from the first gene; confirmed evidence (a person inferred or reviewed a computer inference of sequence function based on similarity to a consensus sequence.; binding of purified proteins; gene expression analysis; high-throughput dna affinity purification (dap) sequencing; high-throughput genomic selex-chip evidence). PMID 23233451, 34824476, 30225374
    repressor, site ttgtgtacaaATGTACACAAccttgctaat at -48.5 from the first gene; confirmed evidence (a person inferred or reviewed a computer inference of sequence function based on similarity to a consensus sequence.; binding of purified proteins; gene expression analysis; high-throughput dna affinity purification (dap) sequencing; high-throughput genomic selex-chip evidence). PMID 23233451, 34824476, 30225374
- sulA (promoter sulAp, sigma70): sulA, cell division inhibitor SulA
    repressor, site tggattgattATGTACACTTcaggctatgc at 33.5 from the transcription start; confirmed evidence (a person inferred or reviewed a computer inference of sequence function based on similarity to a consensus sequence.; binding of purified proteins; gene expression analysis; high-throughput genomic selex-chip evidence). PMID 23233451, 30225374
    repressor, site acacttcaggCTATGCACATcgttcttcgt at 47.5 from the transcription start; confirmed evidence (a person inferred or reviewed a computer inference of sequence function based on similarity to a consensus sequence.; binding of purified proteins; gene expression analysis; high-throughput genomic selex-chip evidence). PMID 23233451, 30225374
- bluF (promoter bluFp, sigma70): bluF, blue light- and temperature-regulated antirepressor BluF
    activator, site tgtacgaaatATGTGTACAGaatgataaat at -211.5 from the transcription start; confirmed evidence (a person inferred or reviewed a computer inference of sequence function based on similarity to a consensus sequence.; binding of purified proteins; gene expression analysis; high-throughput dna affinity purification (dap) sequencing; high-throughput genomic selex-chip evidence). PMID 23233451, 34824476, 30225374
    activator, site aatagcaaacTTGTACGAAAtatgtgtaca at -222.5 from the transcription start; confirmed evidence (a person inferred or reviewed a computer inference of sequence function based on similarity to a consensus sequence.; binding of purified proteins; gene expression analysis; high-throughput dna affinity purification (dap) sequencing; high-throughput genomic selex-chip evidence). PMID 23233451, 34824476, 30225374
- asr (promoter asrp, sigma70): asr, periplasmic chaperone Asr
    activator, site gtttgtacatATCGTTACACgctgaaacca at -58.5 from the transcription start; strong evidence (binding of purified proteins; inferred by curator; gene expression analysis). PMID 23233451
    activator, site tttattcagcGTTTGTACATatcgttacac at -68.5 from the transcription start; strong evidence (binding of purified proteins; inferred by curator; gene expression analysis). PMID 23233451
- csgDEFG (promoter csgDp1, sigma70): csgD, DNA-binding transcriptional dual regulator CsgD; csgE, curli assembly component CsgE; csgF, curli assembly component CsgF; csgG, curli secretion channel
    activator, site gcgatatgtcTTGCGCACAAgccgtgacaa at -298.5 from the transcription start; strong evidence (binding of purified proteins; inferred by curator; gene expression analysis). PMID 23233451
- ydeI (promoter ydeIp5, sigma70): ydeI, BOF family protein YdeI
    activator; strong evidence (binding of purified proteins; gene expression analysis). PMID 23233451
- yagK (promoter yagKp6, sigma70): yagK, CP4-6 prophage; uncharacterized protein YagK
    repressor, site tataatggcaTTGTGTACTCttactacctg at 3.5 from the transcription start; strong evidence (binding of purified proteins). PMID 23233451
- rsd (promoter rsdp2, sigma70): rsd, regulator of sigma D
    activator; strong evidence (high-throughput genomic selex-chip evidence; binding of purified proteins; gene expression analysis). PMID 30225374
- rmf (promoter rmfp): rmf, ribosome modulation factor
    activator; strong evidence (high-throughput genomic selex-chip evidence; binding of purified proteins; gene expression analysis). PMID 30225374
- csgDEFG (promoter csgDp3, sigma38): csgD, DNA-binding transcriptional dual regulator CsgD; csgE, curli assembly component CsgE; csgF, curli assembly component CsgF; csgG, curli secretion channel
    activator, site gcgatatgtcTTGCGCACAAgccgtgacaa at -298.5 from the transcription start; strong evidence (binding of purified proteins; inferred by curator; gene expression analysis). PMID 23233451
- asr (promoter asrp2, sigma38): asr, periplasmic chaperone Asr
    activator, site tttattcagcGTTTGTACATatcgttacac at -68.5 from the transcription start; strong evidence (binding of purified proteins; inferred by curator; gene expression analysis). PMID 23233451
    activator, site gtttgtacatATCGTTACACgctgaaacca at -58.5 from the transcription start; strong evidence (binding of purified proteins; inferred by curator; gene expression analysis). PMID 23233451
